# PKC

Organism: Sus scrofa
Source: iPTMnet
Note: the organism is that of the substrates

Substrates (phosphorylation sites) (2):
- ANXA4 (annexin A4): T7 (UniProt); PMID 2956093
- ATP4A (ATPase H+/K+ transporting subunit alpha): S27 (UniProt); PMID 8886014
